Geranylgeranyl diphosphate biosynthesis in Cereibacter sphaeroides (strain ATCC 17023 / DSM 158 / JCM 6121 / CCUG 31486 / LMG 2827 / NBRC 12203 / NCIMB 8253 / ATH 2.4.1.) (Rhodobacter sphaeroides)

Class: Isoprenoid biosynthesis

Sub-pathway: geranylgeranyl diphosphate from farnesyl diphosphate and isopentenyl diphosphate
Step 1 of 1: Geranylgeranyl diphosphate synthase, gene crtE (RHOS4_18710), UniProt P54976, EC 2.5.1.29
  isopentenyl diphosphate + (2E,6E)-farnesyl diphosphate = (2E,6E,10E)-geranylgeranyl diphosphate + diphosphate [RHEA:17653]
  Cofactors: Mg(2+)
  Function: Catalyzes the condensation of farnesyl diphosphate (FPP) and isopentenyl diphosphate (IPP) to yield geranylgeranyl diphosphate (GGPP) needed for biosynthesis of carotenoids and diterpenes.
